Caption: The Networks Involved in Akinetic Mutism Include the Reward Pathway and the Motivation-to-Movement Pathway, Otherwise Known as the Parallel Cortico-Striato-Thalamo-Cortical (CSTC Loops). Disruptions in the neurotransmitter flow or direct injury to key sites in these pathways will directly affect motivation and movement. Here we provide examples of locations where COVID-19 and associated systemic and local effects through various mechanisms may affect motivational circuity and produce the phenotype of AM. DA = dopamine; GABA = gamma aminobutyric acid; GP = globus pallidus; Glu = glutamate; MFB = medial forebrain bundle; NAc = nucleus accumbens; PFC = prefrontal cortex; Thal = thalamus; VTA = ventral tegmental area.
Paper: Akinetic Mutism and Coronavirus Disease 2019: A Narrative Review. Mark Fusunyan, et al. J Acad Consult Liaison Psychiatry. 2021 November-December;62(6):625-633. PMC8390446, F1
Pathway figure: Akinetic Mutism and Coronavirus Disease 2019: A Narrative Review
